beta-Ureidopropionase Deficiency
Source: PathBank, through Pathway Commons. Organism: Homo sapiens.
The pairs below are inferred automatically from reactions and complexes. Any citations are for those, not for the pair itself.

Network:
- AK3 catalyses a step that precedes the step catalysed by CANT1, CTPS1, ITPA, NME6.
- CAD catalyses a step that precedes the step catalysed by DHODH [PMID 165196, 2565865, 6105839, 8619816, 9693067, 10727948 and 2 more].
- CANT1 catalyses a step that precedes the step catalysed by CMPK2, NT5C2, RRM2, RRM2B, TYMS.
- CDA catalyses a step that precedes the step catalysed by TK1 [PMID 7923172, 8001985, 8422236, 9342341, 12535661, 14744791 and 2 more]; TYMP [PMID 7284378, 7923172].
- CMPK1 catalyses a step that precedes the step catalysed by AK3; NME6 [PMID 10462544, 11912132]; RRM2B [PMID 6997299, 8483833, 10462544, 11912132]; RRM2 [PMID 10462544, 11912132, 14729598, 16376858].
- CMPK2 catalyses a step that precedes the step catalysed by AK3, NME6, NT5C2, RRM2B; RRM2 [PMID 16376858].
- CTPS1 catalyses a step that precedes the step catalysed by CANT1 [PMID 16179339]; NME6.
- DCTD catalyses a step that precedes the step catalysed by TYMS [PMID 2243092, 2656695, 7642519, 7685356, 8448179, 11278511 and 1 more].
- DPYD catalyses a step that precedes the step catalysed by DPYS [PMID 1512248, 8083224, 8221682, 8973361, 9718352, 14705962].
- DPYS catalyses a step that precedes the step catalysed by UPB1 [PMID 9718352, 10989446, 11508704, 15385443].
- DUT catalyses a step that precedes the step catalysed by TYMS [PMID 2656695, 8631816].
- GDA catalyses a step that precedes the step catalysed by UCKL1, UPP2.
- ITPA catalyses a step that precedes the step catalysed by CMPK1, CMPK2; NT5C2 [PMID 1383219, 2159925, 2549385, 2848805, 11133996, 11278832 and 8 more].
- NME6 catalyses a step that precedes the step catalysed by AK3, CANT1, CMPK2, RRM2B, TYMS; CTPS1 [PMID 16179339]; ITPA [PMID 7050910, 10727395, 11278832]; RRM2 [PMID 14729598, 16376858].
- NT5C2 catalyses a step that precedes the step catalysed by CDA, GDA, TYMP, UPP2.
- RRM2 catalyses a step that precedes the step catalysed by NME6 [PMID 14729598, 16376858]; TYMS.
- RRM2B catalyses a step that precedes the step catalysed by NME6, TYMS.
- TK1 catalyses a step that precedes the step catalysed by TYMS [PMID 2243092, 2656695, 9342341, 12535661, 14967037, 15611477].
- TYMP catalyses a step that precedes the step catalysed by DPYD [PMID 718961, 1512248, 1590793, 7028324, 7284378, 8221682 and 2 more].
- TYMS catalyses a step that precedes the step catalysed by NME6, NT5C2.
- UCKL1 catalyses a step that precedes the step catalysed by CMPK1 [PMID 11912132]; CMPK2, DCTD.
- UPP2 catalyses a step that precedes the step catalysed by DPYD [PMID 1512248, 6087295, 7488099, 8083224, 8221682, 9305963 and 5 more].
- (6R)-5,10-methylenetetrahydrofolate(2-) is consumed under control of TYMS [PMID 2243092, 14967037].
- 2'-deoxycytidine is consumed under control of CDA [PMID 7923172, 8001985, 8422236, 14744791, 15087440, 15689149]; UCKL1.
- UTP is consumed under control of CANT1, CTPS1, ITPA, NME6.
- Each of N-carbamoyl-L-aspartic acid, carbamoyl phosphate, L-glutamine is consumed under control of CAD.
- 5,6-dihydrouracil is consumed under control of DPYS [PMID 8973361, 9718352].
- 2'-deoxycytosine 5'-monophosphate is consumed under control of CMPK2, DCTD, NT5C2.
- 2'-deoxyuridine is consumed under control of TK1 [PMID 9342341, 12535661, 15611477]; TYMP [PMID 7284378].
- Each of 1,4-benzoquinone, (S)-dihydroorotic acid is consumed under control of DHODH.
- uridine 5'-monophosphate is consumed under control of CMPK1, CMPK2, NT5C2.
- Each of 3-ureidoisobutyric acid, N-carbamoyl-beta-alanine is consumed under control of UPB1.
- uridine is consumed under control of UCKL1 [PMID 195585, 11306702, 12199906, 14609716, 15130468]; UPP2 [PMID 7488099, 11278417, 12084455, 12849978, 19291308].
- ADP is consumed under control of AK3 [PMID 11485571]; NME6.
- dTMP is consumed under control of NT5C2, TYMS.
- CDP is consumed under control of CANT1, CMPK2, NME6, RRM2, RRM2B.
- cytidine 5'-monophosphate is consumed under control of CMPK2, NT5C2.
- hydrogencarbonate is consumed under control of CAD [PMID 19472, 4684686, 8619816].
- cytidine is consumed under control of GDA.
- Each of uracil, thymine is consumed under control of DPYD [PMID 1512248, 8083224, 8221682, 14705962].
- Each of dUMP, dUDP is consumed under control of TYMS.
- dUTP is consumed under control of DUT [PMID 8631816, 9070952, 12799180]; NME6.
- UDP is consumed under control of AK3, CANT1, NME6, RRM2, RRM2B.
- Each of CTP, dTTP is consumed under control of CANT1, NME6.
- thymidine is consumed under control of TK1 [PMID 1063125, 2026611, 3335503, 3372530, 8340387, 15733844]; TYMP [PMID 718961, 1590793, 7028324, 7284378, 9693094, 11103787].
- dTDP is consumed under control of CANT1, NME6, TYMS.
- thioredoxin disulfide is consumed under control of RRM2B [PMID 6997299, 8483833]; RRM2.
- phosphate(3-) is consumed under control of TYMP, UPP2.
- 5,6-dihydrothymine is consumed under control of DPYS [PMID 9718352].
- dCDP is consumed under control of NME6.
- (6R)-5,10-methylenetetrahydrofolate(2-) is used to produce dTMP, dihydrofolic acid.
- 2'-deoxycytidine is used to produce 2'-deoxycytosine 5'-monophosphate, ammonia; 2'-deoxyuridine [PMID 7923172, 8001985, 8422236, 14744791, 15087440, 15689149].
- UTP is used to produce ATP, CTP, UDP, dCTP, uridine 5'-monophosphate.
- orotidine 5'-phosphate is used to produce 5-O-phosphono-alpha-D-ribofuranosyl diphosphate, orotic acid, uridine 5'-monophosphate.
- N-carbamoyl-L-aspartic acid is used to produce (S)-dihydroorotic acid.
- 5,6-dihydrouracil is used to produce N-carbamoyl-beta-alanine.
- 2'-deoxycytosine 5'-monophosphate is used to produce 2'-deoxycytidine, ammonia, dCDP, dUMP.
- 2'-deoxyuridine is used to produce uracil [PMID 1590793, 6087295, 7284378, 7488099, 9305963, 11278417 and 3 more]; 2-deoxy-D-ribofuranose 1-phosphate, dUMP.
- Each of 1,4-benzoquinone, (S)-dihydroorotic acid is used to produce hydroquinone, orotic acid.
- uridine 5'-monophosphate is used to produce UDP, uridine.
- 3-ureidoisobutyric acid is used to produce 3-aminoisobutyric acid, ammonia.
- uridine is used to produce alpha-D-ribose 1-phosphate, uridine 5'-monophosphate; uracil [PMID 7488099, 11278417, 12084455, 12849978, 19291308].
- Each of orotic acid, 5-O-phosphono-alpha-D-ribofuranosyl diphosphate is used to produce orotidine 5'-phosphate.
- ADP is used to produce ATP, UTP, dUDP.
- dTMP is used to produce dTDP, thymidine.
- CDP is used to produce ATP, CTP, cytidine 5'-monophosphate, dCDP, thioredoxin.
- cytidine 5'-monophosphate is used to produce CDP, cytidine.
- Each of hydrogencarbonate, L-glutamine is used to produce carbamoyl phosphate.
- cytidine is used to produce ammonia; uridine [PMID 7923172, 8001985, 8422236, 14744791, 15087440, 15689149].
- uracil is used to produce 5,6-dihydrouracil [PMID 1260500, 1512248, 8083224, 8221682].
- dUMP is used to produce dTMP, dUDP, dihydrofolic acid.
- dUTP is used to produce ATP, dUDP, dUMP.
- UDP is used to produce UTP, dUDP, uridine 5'-monophosphate.
- carbamoyl phosphate is used to produce N-carbamoyl-L-aspartic acid.
- CTP is used to produce ATP, CDP.
- thymidine is used to produce 2-deoxy-D-ribofuranose 1-phosphate, dTMP; thymine [PMID 718961, 1590793, 7028324, 7284378, 9693094, 14725767].
- thymine is used to produce 5,6-dihydrothymine [PMID 1260500, 1512248, 8083224, 8221682, 8615641].
- dTDP is used to produce ATP, dTMP, dTTP.
- dTTP is used to produce ATP, dTDP.
- thioredoxin disulfide is used to produce dCDP, thioredoxin.
- N-carbamoyl-beta-alanine is used to produce ammonia, beta-alanine.
- phosphate(3-) is used to produce 2-deoxy-D-ribofuranose 1-phosphate, alpha-D-ribose 1-phosphate, thymine, uracil.
- 5,6-dihydrothymine is used to produce 3-ureidoisobutyric acid.
- dCDP is used to produce dCTP.
- dUDP is used to produce ATP, dUMP.
- AK3 controls production of UTP.
- CAD controls production of (S)-dihydroorotic acid, N-carbamoyl-L-aspartic acid, carbamoyl phosphate.
- CANT1 controls production of CDP, UDP, cytidine 5'-monophosphate, dTDP, dTMP, uridine 5'-monophosphate.
- CDA controls production of ammonia; 2'-deoxyuridine [PMID 7923172, 8001985, 8422236, 14744791, 15087440, 15689149].
- CMPK1 controls production of UDP.
- CMPK2 controls production of CDP, UDP, cytidine 5'-monophosphate, dCDP.
- CTPS1 controls production of CTP, dCTP.
- DCTD controls production of ammonia, dUMP.
- DHODH controls production of hydroquinone, orotic acid.
- DPYD controls production of 5,6-dihydrothymine, 5,6-dihydrouracil [PMID 1512248, 8083224, 8221682, 14705962].
- DPYS controls production of 3-ureidoisobutyric acid, N-carbamoyl-beta-alanine.
- DUT controls production of dUMP.
- GDA controls production of ammonia, uridine.
- ITPA controls production of uridine 5'-monophosphate.
- NME6 controls production of ATP, CDP, CTP, UDP, UTP, dCTP, dTDP, dTTP, dUDP.
- NT5C2 controls production of 2'-deoxycytidine, cytidine, thymidine, uridine.
- Each of RRM2, RRM2B controls production of dCDP, dUDP, thioredoxin.
- TK1 controls production of dTMP, dUMP.
- TYMP controls production of uracil [PMID 7284378]; thymine [PMID 718961, 1590793, 7028324, 7284378, 9693094, 11103787]; 2-deoxy-D-ribofuranose 1-phosphate.
- TYMS controls production of dTDP, dTMP, dUDP, dUMP, dihydrofolic acid.
- UCKL1 controls production of 2'-deoxycytosine 5'-monophosphate, uridine 5'-monophosphate.
- UPB1 controls production of 3-aminoisobutyric acid, ammonia, beta-alanine.
- UPP2 controls production of alpha-D-ribose 1-phosphate; uracil [PMID 6087295, 7488099, 9305963, 11278417, 12084455, 12849978 and 1 more].
- (6R)-5,10-methylenetetrahydrofolate(2-) reacts with dUMP.
- UTP reacts with ADP.
- Each of 2'-deoxyuridine, uridine, thymidine reacts with phosphate(3-).
- 1,4-benzoquinone reacts with (S)-dihydroorotic acid.
- orotic acid reacts with 5-O-phosphono-alpha-D-ribofuranosyl diphosphate.
- ADP reacts with CDP, CTP, UDP, dTDP, dTTP, dUDP; dUTP [PMID 7050910, 9099850].
- CDP reacts with thioredoxin disulfide.
- hydrogencarbonate reacts with L-glutamine.
- Found in complexes with one another: RRM2, RRM2B.

Genes (24): AK3, CAD, CANT1, CDA, CMPK1, CMPK2, CTPS1, DCTD, DHODH, DPYD, DPYS, DUT, GDA, ITPA, NME6, NT5C2, RRM2, RRM2B, TK1, TYMP, TYMS, UCKL1, UPB1, UPP2
Small molecules (48): (6R)-5,10-methylenetetrahydrofolate(2-); (S)-dihydroorotic acid; 1,4-benzoquinone; 2'-deoxycytidine; 2'-deoxycytosine 5'-monophosphate; 2'-deoxyuridine; 2-deoxy-D-ribofuranose 1-phosphate; 3-aminoisobutyric acid; 3-ureidoisobutyric acid; 5,6-dihydrothymine; 5,6-dihydrouracil; 5-O-phosphono-alpha-D-ribofuranosyl diphosphate; ADP; ATP; CDP; CTP; L-glutamine; N-carbamoyl-L-aspartic acid; N-carbamoyl-beta-alanine; UDP; UTP; alpha-D-ribose 1-phosphate; ammonia; beta-alanine; carbamoyl phosphate; cytidine; cytidine 5'-monophosphate; dCDP; dCTP; dTDP; dTMP; dTTP; dUDP; dUMP; dUTP; dihydrofolic acid; hydrogencarbonate; hydroquinone; orotic acid; orotidine 5'-phosphate; phosphate(3-); thioredoxin; thioredoxin disulfide; thymidine; thymine; uracil; uridine; uridine 5'-monophosphate